Possible Homo sapiens genes, matched automatically to the figure's text: SRC, STAT3, CCND1, BAD, MTOR, FOS

Caption: Src regulates several downstream signaling pathways including the STAT3 pathway, the PI3K pathway, and the MAPK pathway.
Paper: Simultaneous siRNA Targeting of Src and Downstream Signaling Molecules Inhibit Tumor Formation and Metastasis of a Human Model Breast Cancer Cell Line. Jeffrey D. Bjorge, et al. PLoS One. 2011;6(4):e19309. PMC3082570, F1
Pathway figure: Simultaneous siRNA Targeting of Src and Downstream Signaling Molecules Inhibit Tumor Formation and Metastasis of a Human Model Breast Cancer Cell Line
